Text mining of the figure suggests these Homo sapiens genes: RB1, BMP2, RUNX2

Caption: Effects of Ginsenoside Rb1 prevent the steroid-induced avascular necrosis of the femoral head through BMP-2 and VEGF signaling pathway. VEGF, vascular endothelial growth factor; VEGFR, VEGF receptor; RUNX2, Runt related transcription factor 2; BMP, bone morphogenetic protein.
Paper: Ginsenoside Rb1 prevents steroid-induced avascular necrosis of the femoral head through the bone morphogenetic protein-2 and vascular endothelial growth factor pathway. Junwu Ye, et al. Mol Med Rep. 2019 Oct;20(4):3175-3181. PMC6755182, F8
Pathway figure: Ginsenoside Rb1 prevent the steroid-induced avascular necrosis of the femoral head through BMP-2 and VEGF signaling pathway
